D-xylose degradation in Candida tropicalis (Yeast)

Class: Carbohydrate metabolism

Member: NAD(P)H-dependent D-xylose reductase I,II, gene xyrA, UniProt O13283, EC 1.1.1.430, 1.1.1.431
  D-xylose + NADH + H(+) => xylitol + NAD(+) [RHEA:27441]
  D-xylose + NADPH + H(+) => xylitol + NADP(+) [RHEA:27445]
  Evidence for the pathway: by similarity
Member: NADPH-dependent D-xylose reductase, gene xyrB, UniProt P87039, EC 1.1.1.430, 1.1.1.431
  D-xylose + NADH + H(+) => xylitol + NAD(+) [RHEA:27441]
  D-xylose + NADPH + H(+) => xylitol + NADP(+) [RHEA:27445]
  Function: Catalyzes the initial reaction in the xylose utilization pathway by reducing D-xylose into xylitol. Xylose is a major component of hemicelluloses such as xylan. Most fungi utilize D-xylose via three enzymatic reactions, xylose reductase (XR), xylitol dehydrogenase (XDH), and xylulokinase, to form xylulose 5-phosphate, which enters pentose phosphate pathway.
  Evidence for the pathway: experimental
